# Noxytiolin Drug Metabolism (SMP0130619, PW132287)

Organism: Homo sapiens
Category: Metabolite Pathway / Metabolic

## Description
Noxytiolin is a drug that is not metabolized by the human body as determined by current research and biotransformer analysis. Noxytiolin passes through the liver and is then excreted from the body mainly through the kidney.

## Proteins
Solute carrier organic anion transporter family member 1B1 (SLCO1B1, Q9Y6L6)

## Compounds and other labels in the diagram
Liver

## References
PMID 29126136, PMID 10358072, PMID 10601278, PMID 10644574